EC 3.4.13.18: cytosol nonspecific dipeptidase (BRENDA) (part 1 of 2)
Reaction: hydrolysis of dipeptides, preferentially hydrophobic dipeptides including prolyl amino acids
Class: Hydrolases > Acting on peptide bonds (peptidases) > Dipeptidases
Synonyms: carboxypeptidase of glutamate like-B, CPGL, CPGL-B, diglycinase, dipeptidase, glycylglycine, DPP8, DPP8-v3, EC 3.4.13.1, EC 3.4.13.11, EC 3.4.13.15, EC 3.4.13.2, EC 3.4.13.8, EC 3.4.3.1, EC 3.4.3.2, Gly-Leu hydrolase, glycyl-glycine dipeptidase, glycyl-L-leucine dipeptidase, glycyl-L-leucine hydrolase, glycyl-L-leucine peptidase, glycyl-leucine dipeptidase, glycylleucine dipeptidase, glycylleucine dipeptide hydrolase, glycylleucine hydrolase, glycylleucine peptidase, human cytosolic non-specific dipeptidase, iminodipeptidase, L-amino-acyl-L-amino-acid hydrolase, L-prolylglycine dipeptidase, N2-beta-alanylarginine dipeptidase, non-specific dipeptidase, PepD, Peptidase A, Pro-X dipeptidase, Pro-Xaa dipeptidase, prolinase, prolyl dipeptidase
MetaCyc pathways: gamma-glutamyl cycle; glutathione degradation (DUG pathway); muropeptide degradation
KEGG pathways: Arginine and proline metabolism; Glutathione metabolism; Histidine metabolism; beta-Alanine metabolism
BRENDA pathways: glutathione metabolism

Protein:
- Sus scrofa, Escherichia coli, Homo sapiens, Escherichia coli B / ATCC 11303, Mus musculus, Rattus norvegicus, Mycolicibacterium phlei, Mycolicibacterium phlei 689, Saccharomyces cerevisiae, Platyrrhini, Bos taurus, Lactococcus cremoris, Lactococcus cremoris AM2, Lactobacillus helveticus, Lactobacillus helveticus 53/7, Lactobacillus helveticus CNRZ32, Abramis brama, Perca fluviatilis, Sander lucioperca, Porphyromonas gingivalis, Porphyromonas gingivalis TDC60 [Nordwig 1973, Sarid 1962, Masuda 1994, Patterson 1976a, Patterson 1976b, Lenney 1990a, Priestman 1985, Patterson 1973, Hayman 1971, Kunze 1986, Plancot 1972, Roehm 1974, Myara 1987, Das 1973, Noren 1973, Gruendig 1973, Karim 1980, Das 1972, Hanck 1970, Mayer 1973, Akrawi 1976, Akrawi 1977, Mikasa 1985, Booth 1990, Gacko 1998]
- further papers [Myara 1993, Varmanen 1996, Shao 1997, Gelman 2003, Chen 2004, Zhu 2005, Jiaang 2005, Wang 2004, Uramatsu 2007, Lee 2006, Gromova 2006, Aoki 2012]
- hog; Sus scrofa [Lenney 1990b]
- Cndp2 (Q8MT58); Drosophila melanogaster [Andreyeva 2019]
- CNDP2 (Q96KP4); Homo sapiens [Zhang 2006, Jansen 2015]

Natural substrates and products:
- DPP8-v3 may play a key role in the immunoregulation of testes and accordingly may influence spermatogenesis and male fertility; Homo sapiens [Zhu 2005]

Substrates and products:
- CNDP2 catalyzes the formation of N-lactoyl-amino acids. The plasma levels of of N-lactoyl-amino acids strongly correlate with plasma levels of lactate and amino acids; Homo sapiens [Jansen 2015]
- broad specificity; Mus musculus [Patterson 1976b]
- hydrolyzes dipeptides and dipeptidyl amides with L-proline or hydroxy-L-proline at the N-terminus; Bos taurus [Akrawi 1976]
- no or very poor substrate: Leu-4-methylcoumarin 7-amide, Met-4-methylcoumarin 7-amide, Phe-4-methylcoumarin 7-amide, L-Lys-L-Ala-4-methylcoumarin 7-amide; Porphyromonas gingivalis, Porphyromonas gingivalis TDC60 [Aoki 2012]
- no tripeptidase or arylamidase activity; Sus scrofa [Noren 1973]
- not: Ala-Leu; Platyrrhini [Das 1972]
- not: Asp-Gly; Mus musculus [Patterson 1976b]
- not: Gly-Asp; Mus musculus [Patterson 1976b]
- not: Gly-Gly; Platyrrhini [Das 1973, Das 1972]
- not: Gly-Gly-Gly; Sus scrofa [Lenney 1990b]
- not: Gly-His-Gly; Sus scrofa [Lenney 1990b]
- not: Gly-L-His; Platyrrhini [Das 1973]
- not: Gly-Pro; Platyrrhini, Bos taurus, Homo sapiens, Lactococcus cremoris, Lactococcus cremoris AM2 [Das 1973, Akrawi 1976, Akrawi 1977, Mikasa 1985, Booth 1990, Gacko 1998]
- not: Gly-Tyr; Lactobacillus helveticus, Lactobacillus helveticus 53/7 [Varmanen 1996]
- not: L-Pro-Gly; Platyrrhini [Das 1973]
- not: Leu-Leu; Platyrrhini [Das 1972]
- not: Leu-Pro; Lactobacillus helveticus, Lactobacillus helveticus 53/7 [Varmanen 1996]
- not: Lys-Gly; Mus musculus [Patterson 1976b]
- not: N-Ac-Met; Sus scrofa [Lenney 1990b]
- not: anserine; Sus scrofa [Lenney 1990b]
- not: beta-Ala-Lys; Sus scrofa [Lenney 1990b]
- not: dipeptides containing beta-amino acids; Sus scrofa [Noren 1973]
- not: homocarnosine; Sus scrofa [Lenney 1990b]
- not: some of the arginine- and aspartic acid-containing dipeptides; Platyrrhini [Das 1973]
- only unsubstituted L-alpha-dipeptides; Mus musculus, Escherichia coli, Sus scrofa [Patterson 1973, Hayman 1971, Noren 1973]
- peptides with small NH2-terminal and bulky nonpolar COOH-terminal R groups are preferred; Mus musculus [Hayman 1971]
- some activity against peptides with 3 or more residues but none against peptides containing acidic or D-amino acids; Sus scrofa [Sarid 1962]
- specificity overview; Mus musculus, Escherichia coli, Platyrrhini, Sus scrofa, Homo sapiens [Patterson 1976b, Patterson 1973, Das 1973, Noren 1973, Gruendig 1973, Das 1972]
- strictly L-stereospecific; Sus scrofa [Noren 1973]
- substrates must contain uncharged side chains and free alpha-amino and carboxyl groups; Saccharomyces cerevisiae [Roehm 1974]
- the enzyme catalyzes cleavage at the carboxyl side of the proline residue at the penultimate position; Homo sapiens [Chen 2004]
- the tumor enzyme has the highest maximal velocities with substrates containing uncharged bulky C-terminal and small, uncharged N-terminal side chains, the bacterial enzyme hydrolyzes most rapidly substrates with long or flat N-terminal R-groups and small or positively charged C-terminal groups; Mus musculus, Escherichia coli [Patterson 1973]
- Ala-Ala + H2O -> Ala + Ala; Sus scrofa [Lenney 1990b, Noren 1973]
- Ala-Ala-p-nitroanilide + H2O -> Ala-Ala + p-nitroaniline; Homo sapiens [Chen 2004]
- Ala-Ile + H2O -> Ala + Ile; Saccharomyces cerevisiae [Roehm 1974]
- Ala-Ile + H2O -> Ala + Ile (best substrate for the tumor enzyme); Mus musculus [Patterson 1973, Hayman 1971]
- Ala-Leu + H2O -> Ala + Leu; Sus scrofa, Mus musculus, Platyrrhini [Lenney 1990b, Patterson 1973, Hayman 1971, Das 1973, Das 1972]
- Ala-Pro-p-nitroanilide + H2O -> Ala-Pro + p-nitroaniline; Homo sapiens [Chen 2004, Lee 2006]
- Arg-Pro-p-nitroanilide + H2O -> Arg-Pro + p-nitroaniline; Homo sapiens [Chen 2004, Lee 2006]
- Asp-Pro-p-nitroanilide + H2O -> Asp-Pro + p-nitroaniline; Homo sapiens [Chen 2004, Lee 2006]
- beta-Ala-L-His + H2O -> beta-Ala + L-His; Porphyromonas gingivalis, Porphyromonas gingivalis TDC60 [Aoki 2012]
- carnosine + H2O -> ?; Homo sapiens, Sus scrofa, Rattus norvegicus [Lenney 1990a, Lenney 1990b, Kunze 1986]
- D-Leu-Gly + H2O -> D-Leu + Gly; Mycolicibacterium phlei, Mycolicibacterium phlei 689 [Plancot 1972]
- Gly-Gly + H2O -> Gly + Gly; Sus scrofa, Bos taurus [Lenney 1990b, Akrawi 1976]
- Gly-His + H2O -> Gly + His; Sus scrofa [Lenney 1990b]
- Gly-Ile + H2O -> Gly + Ile; Platyrrhini [Das 1973, Das 1972]
- Gly-L-Ala + H2O -> Gly + L-Ala; Mus musculus [Hayman 1971]
- Gly-L-Asn + H2O -> Gly + L-Asn; Mus musculus [Patterson 1973]
- Gly-L-Lys + H2O -> Gly + L-Lys; Escherichia coli [Patterson 1973]
- Gly-Leu + H2O -> Gly + Leu; Sus scrofa, Homo sapiens, Platyrrhini, Bos taurus, Lactobacillus helveticus, Lactobacillus helveticus CNRZ32 [Lenney 1990b, Priestman 1985, Das 1973, Noren 1973, Gruendig 1973, Das 1972, Akrawi 1976, Shao 1997]
- Gly-Phe + H2O -> Gly + Phe; Platyrrhini, Lactobacillus helveticus, Lactobacillus helveticus CNRZ32 [Das 1973, Shao 1997]
- Gly-Pro-p-nitroanilide + H2O -> Gly-Pro + p-nitroaniline; Homo sapiens [Chen 2004, Lee 2006]
- Gly-Tyr + H2O -> Gly + Tyr; Lactobacillus helveticus [Shao 1997]
- Gly-Val + H2O -> Gly + Val; Platyrrhini [Das 1973, Das 1972]
- His-Ala + H2O -> His + Ala; Sus scrofa [Lenney 1990b]
- Hyp-Gly + H2O -> Hyp + Gly; Bos taurus [Akrawi 1976]
- L-Ala-4-methylcoumarin 7-amide + H2O -> L-Ala + 7-amino-4-methylcoumarin; Porphyromonas gingivalis, Porphyromonas gingivalis TDC60 [Aoki 2012]
- L-Ala-Gly + H2O -> L-Ala + Gly; Escherichia coli, Escherichia coli B / ATCC 11303, Mus musculus, Mycolicibacterium phlei, Mycolicibacterium phlei 689 [Patterson 1976a, Patterson 1976b, Patterson 1973, Hayman 1971, Plancot 1972]
- L-Ala-L-Ser + H2O -> L-Ala + L-Ser; Sus scrofa [Noren 1973]
- L-Leu-L-Phe + H2O -> L-Leu + L-Phe; Escherichia coli [Patterson 1973]
- L-Lys-4-methylcoumarin 7-amide + H2O -> L-Lys + 7-amino-4-methylcoumarin; Porphyromonas gingivalis, Porphyromonas gingivalis TDC60 [Aoki 2012]
- lactate + L-isoleucine -> N-L-lactoyl-L-isoleucine + H2O; Homo sapiens [Jansen 2015]
- lactate + L-phenylalanine -> N-L-lactoyl-L-phenylalanine + H2O; Homo sapiens [Jansen 2015]
- lactate + L-tryptophan -> N-L-lactoyl-L-tryptophan + H2O; Homo sapiens [Jansen 2015]
- lactate + L-tyrosine -> N-L-lactoyl-L-tyrosine + H2O; Homo sapiens [Jansen 2015]
- Leu-Arg + H2O -> Leu + Arg; Lactobacillus helveticus [Shao 1997]
- Leu-Gly + H2O -> Leu + Gly; Mus musculus, Escherichia coli, Mycolicibacterium phlei, Mycolicibacterium phlei 689, Platyrrhini, Bos taurus [Patterson 1973, Plancot 1972, Das 1972, Akrawi 1976]
- Leu-Leu + H2O -> Leu + Leu; Sus scrofa, Mus musculus, Escherichia coli, Lactobacillus helveticus, Lactobacillus helveticus 53/7 [Lenney 1990b, Patterson 1973, Varmanen 1996, Shao 1997]
- Leu-Leu-Leu + H2O -> ?; Lactobacillus helveticus [Shao 1997]
- Leu-Pro-p-nitroanilide + H2O -> Leu-Pro + p-nitroaniline; Homo sapiens [Lee 2006]
- Leu-Ser + H2O -> Leu + Ser; Lactobacillus helveticus [Shao 1997]
- Lys-Pro-p-nitroanilide + H2O -> Lys-Pro + p-nitroaniline; Homo sapiens [Lee 2006]
- Met-Ala + H2O -> Met + Ala; Lactobacillus helveticus, Lactobacillus helveticus 53/7 [Varmanen 1996, Shao 1997]
- Met-Ala + H2O -> Met + Ala (best substrate for E. coli enzyme); Escherichia coli [Patterson 1973]
- Met-Glu + H2O -> Met + Glu; Lactobacillus helveticus [Shao 1997]
- Met-Gly + H2O -> Met + Gly; Lactobacillus helveticus [Shao 1997]
- Met-Leu + H2O -> Met + Leu; Escherichia coli, Lactobacillus helveticus [Patterson 1973, Shao 1997]
- Met-Phe + H2O -> Met + Phe; Lactobacillus helveticus [Shao 1997]
- Met-Pro-p-nitroanilide + H2O -> Met-Pro + p-nitroaniline; Homo sapiens [Lee 2006]
- N-(3,5-dicarboxy-4-methyl-2-pyrrolcarbonyl)glycine + H2O -> ?; Sus scrofa [Hanck 1970]
- Phe-Gly + H2O -> Phe + Gly; Lactobacillus helveticus, Lactobacillus helveticus CNRZ32 [Shao 1997]
- Phe-Leu + H2O -> Phe + Leu; Lactobacillus helveticus [Shao 1997]
- Phe-Met + H2O -> Phe + Met; Lactobacillus helveticus [Shao 1997]
- Pro-Ala + H2O -> Pro + Ala; Homo sapiens, Sus scrofa [Masuda 1994, Lenney 1990b, Priestman 1985, Mayer 1973, Wang 2004]
- Pro-Asp + H2O -> Pro + Asp; Homo sapiens [Wang 2004]
- Pro-Glu + H2O -> Pro + Glu; Homo sapiens [Wang 2004]
- Pro-Gly + H2O -> Pro + Gly; Sus scrofa, Homo sapiens, Bos taurus [Nordwig 1973, Sarid 1962, Masuda 1994, Hanck 1970, Mayer 1973, Akrawi 1976, Akrawi 1977, Mikasa 1985, Gacko 1998, Wang 2004, Uramatsu 2007]
- Pro-Ile + H2O -> Pro + Ile; Homo sapiens [Masuda 1994]
- Pro-Leu + H2O -> Pro + Leu; Sus scrofa, Homo sapiens, Lactococcus cremoris, Lactococcus cremoris AM2, Lactobacillus helveticus, Lactobacillus helveticus 53/7, Lactobacillus helveticus CNRZ32 [Nordwig 1973, Masuda 1994, Lenney 1990b, Priestman 1985, Booth 1990, Varmanen 1996, Shao 1997, Wang 2004]
- Pro-Leu-NH2 + H2O -> Pro + Leu-NH2; Bos taurus [Akrawi 1976]
- Pro-Lys + H2O -> Pro + Lys; Sus scrofa [Mayer 1973]
- Pro-Met + H2O -> Pro + Met; Homo sapiens, Sus scrofa, Bos taurus, Lactobacillus helveticus [Masuda 1994, Mayer 1973, Akrawi 1976, Shao 1997, Wang 2004, Uramatsu 2007]
- Pro-Phe + H2O -> Pro + Phe; Lactobacillus helveticus, Lactobacillus helveticus CNRZ32, Homo sapiens [Shao 1997, Wang 2004]
- Pro-Pro + H2O -> Pro + Pro; Homo sapiens [Masuda 1994]
- Pro-Ser + H2O -> Pro + Ser; Homo sapiens [Wang 2004]
- Pro-Val + H2O -> Pro + Val; Homo sapiens [Masuda 1994, Wang 2004, Uramatsu 2007]
- Ser-Phe + H2O -> Ser + Phe; Lactobacillus helveticus [Shao 1997]
- Ser-Pro-p-nitroanilide + H2O -> Ser-Pro + p-nitroaniline; Homo sapiens [Lee 2006]
- Thr-Leu + H2O -> Thr + Leu; Lactobacillus helveticus [Shao 1997]

Metals and ions:
- no activation by Cd2+, Zn2+; Porphyromonas gingivalis [Aoki 2012]
- Co2+ (activates); Mus musculus [Patterson 1976b]
- Co2+ (best activator); Porphyromonas gingivalis [Aoki 2012]
- Co2+ (complex pattern of inhibition or activation with different dipeptide substrates); Saccharomyces cerevisiae [Roehm 1974]
- Co2+ (enzyme contains two binding sites); Escherichia coli [Patterson 1976a]
- Co2+ (hydrolysis of the relative poor substrates, Pro-Gly and Gly-Gly is activated, whereas that of Ala-Gly is inhibited); Mus musculus [Hayman 1971]
- Co2+ (inhibits Ala-Gly hydrolysis, activates Leu-Gly hydrolysis); Mycolicibacterium phlei [Plancot 1972]
- Co2+ (when substrates are cleaved rapidly by dipeptidase, addition of Co2+ inhibits the reaction. The more slowly a substrate is hydrolyzed in the absence of metals, the greater the activating effect, activation is not accompanied by change in Km); Escherichia coli [Patterson 1976a]
- Mg2+ (favors the activity towards the substrates Leu-Gly and Ala-Gly); Mycolicibacterium phlei [Plancot 1972]
- Mn2+ (0.1 mM, increases prolinase activity in normal erythrocytes against Pro-Gly, Pro-Glu, Pro-Leu, Pro-Ser and Pro-Phe); Homo sapiens [Wang 2004]
- Mn2+ (about 35% of the activation with Co2+); Porphyromonas gingivalis [Aoki 2012]
- Mn2+ (activates); Mus musculus, Bos taurus [Patterson 1976b, Akrawi 1977]
- Mn2+ (complex pattern of inhibition or activation with different dipeptide substrates); Saccharomyces cerevisiae [Roehm 1974]
- Mn2+ (favors the activity towards the substrates Leu-Gly and Ala-Gly); Mycolicibacterium phlei [Plancot 1972]
- Mn2+ (hydrolysis of the relative poor substrates, Pro-Gly and Gly-Gly is activated, whereas that of Ala-Gly is inhibited); Mus musculus [Hayman 1971]
- Mn2+ (required); Sus scrofa [Lenney 1990b]
- Mn2+ (two binding sites, at least one of which is distinct from a Co2+ site); Escherichia coli [Patterson 1976a]
- Mn2+ (when substrates are cleaved rapidly by dipeptidase, addition of Mn2+ inhibits the reaction. The more slowly a substrate is hydrolyzed in the absence of metals, the greater the activating effect, activation is accompanied by an increase in Km); Escherichia coli [Patterson 1976a]
- Ni2+ (about 75% of the activation with Co2+); Porphyromonas gingivalis [Aoki 2012]
- Zn2+ (0.1 mM Zn2+ activates); Platyrrhini [Das 1972]
- Zn2+ (0.9 gatom of zinc per mol of enzyme); Mus musculus [Hayman 1971]
- Zn2+ (Zn2+ inhibits, but activates in phosphate buffer); Homo sapiens [Gruendig 1973]
- Zn2+ (possibly contains 1 mol of Zn2+ per mol of enzyme); Mus musculus [Patterson 1976b]

Activators (+):
- Ala (prolinase activity in erythrocytes from both the normal control and the patients with prolidase (EC 3.4.13.9) deficiency is activated); Homo sapiens [Wang 2004]
- D-Leu (enhances activity at concentrations below 20 mM); Homo sapiens [Wang 2004]
- D-methionine (enhances activity at 0-20 mM); Homo sapiens [Uramatsu 2007]
- D-Val (enhances activity at concentrations below 50 mM); Homo sapiens [Wang 2004]
- DTT (activates); Sus scrofa [Lenney 1990b]
- Gly (prolinase activity in erythrocytes from both the normal control and the patients with prolidase (EC 3.4.13.9) deficiency is activated); Homo sapiens [Wang 2004]
- glycine; Homo sapiens [Uramatsu 2007]
- L-alanine; Homo sapiens [Uramatsu 2007]
- Mn2+; Homo sapiens [Uramatsu 2007]
- Ser (prolinase activity in erythrocytes from both the normal control and the patients with prolidase (EC 3.4.13.9) deficiency is activated); Homo sapiens [Wang 2004]

Inhibitors (-):
- inhibition by high substrate concentrations is observed in cases where the Km is low; Mus musculus [Hayman 1971]
- (1S)-1-cyclohexyl-2-(1,3-dihydro-2H-isoindol-2-yl)-2-oxoethanamine (IC50: 24 nM); Homo sapiens [Jiaang 2005]
- (1S)-1-cyclohexyl-2-(3,4-dihydroisoquinolin-2(1H)-yl)-2-oxoethanamine (IC50: 3016 nM); Homo sapiens [Jiaang 2005]
- (1S)-1-cyclohexyl-2-oxo-2-piperidin-1-ylethanamine (IC50: 1448 nM); Homo sapiens [Jiaang 2005]
- (1S)-1-cyclohexyl-2-oxo-2-pyrrolidin-1-ylethanamine (IC50: 78 nM); Homo sapiens [Jiaang 2005]
- (2S)-1-[(2S)-2-amino-4-(3,4-dihydroisoquinolin-2(1H)-yl)-4-oxobutanoyl]pyrrolidine-2-carbonitrile (IC50: 19 nM); Homo sapiens [Jiaang 2005]
- (2S)-1-[(2S)-2-amino-4-(4-[bis(4-fluorophenyl)methyl]piperazin-1-yl)-4-oxobutanoyl]pyrrolidine-2-carbonitrile (IC50: 16 nM); Homo sapiens [Jiaang 2005]
- (2S)-2-amino-2-cyclohexyl-1-[(2R)-2-(iminomethyl)cyclopentyl]ethanone (IC50: 27 nM); Homo sapiens [Jiaang 2005]
- (2S,3S)-3-methyl-1-oxo-1-(1,3-thiazolidin-3-yl)pentan-2-amine (IC50: 364 nM); Homo sapiens [Jiaang 2005]
- 1,10-phenanthroline; Mus musculus, Mycolicibacterium phlei, Lactobacillus helveticus [Patterson 1976b, Plancot 1972, Varmanen 1996]
- 1,10-phenanthroline (1,7-phenanthroline has no effect); Mus musculus [Hayman 1971]
- 1-(1,3-dihydro-2H-isoindol-2-yl)-4-(3,4-dihydroisoquinolin-2(1H)-yl)-1,4-dioxobutan-2-amine (IC50: 555 nM); Homo sapiens [Jiaang 2005]
- 1-(1,3-dihydro-2H-isoindol-2-yl)-4-(6,7-dimethoxy-3,4-dihydroisoquinolin-2(1H)-yl)-1,4-dioxobutan-2-amine (IC50: 150 nM); Homo sapiens [Jiaang 2005]
- 2-mercaptoethanol; Escherichia coli, Mus musculus [Patterson 1976a, Patterson 1976b, Patterson 1973]
- 4-(4-[bis(4-fluorophenyl)methyl]piperazin-1-yl)-1-(1,3-dihydro-2H-isoindol-2-yl)-1,4-dioxobutan-2-amine (IC50: 14 nM); Homo sapiens [Jiaang 2005]
- 6-([2-({2-[(2S)-2-cyanopyrrolidin-1-yl]-2-oxoethyl}amino)ethyl]amino)nicotinonitrile (IC50: 4574 nM); Homo sapiens [Jiaang 2005]
- amastatin; Sus scrofa [Lenney 1990b]
- bestatin; Sus scrofa [Sarid 1962, Lenney 1990b]
- Carnosinase substrates; Homo sapiens [Lenney 1990a]
- Cd2+; Homo sapiens [Gruendig 1973]
- CdCl2; Sus scrofa [Sarid 1962]
- Co2+ (hydrolysis of the relative poor substrates, Pro-Gly and Gly-Gly is activated, whereas that of Ala-Gly is inhibited); Mus musculus [Hayman 1971]
- Co2+ (slight inhibition); Platyrrhini [Das 1972]
- Co2+ (when substrates are cleaved rapidly by dipeptidase, addition of Co2+ inhibits the reaction. The more slowly a substrate is hydrolyzed in the absence of metals, the greater the activating effect); Escherichia coli [Patterson 1976a]
- Cu2+; Homo sapiens [Gruendig 1973]
- cysteine; Escherichia coli, Mus musculus [Patterson 1976a, Patterson 1973]
- D-Forms of dipeptides; Escherichia coli, Mus musculus [Patterson 1976a, Patterson 1976b]
- D-Leu-Gly (competitive inhibitor of L-Ala-Gly hydrolysis); Escherichia coli, Mus musculus [Patterson 1973]
- DL-homocysteine (strong inhibition at 10 and 50 mM, in the presence of 0.1 mM MnCl2); Homo sapiens [Uramatsu 2007]
- DL-methionine (strong inhibition at 10 and 50 mM, in the presence of 0.1 mM MnCl2); Homo sapiens [Uramatsu 2007]
- DTT; Escherichia coli, Mus musculus [Patterson 1976a, Patterson 1976b, Patterson 1973]
- DTT (above 1 mM); Platyrrhini [Das 1972]
- EDTA; Mus musculus, Mycolicibacterium phlei, Homo sapiens, Platyrrhini, Lactobacillus helveticus [Patterson 1976b, Plancot 1972, Gruendig 1973, Das 1972, Varmanen 1996]
- ethanol; Homo sapiens [Myara 1993]
- Fe2+; Mycolicibacterium phlei [Plancot 1972]
- Gly-Leu (competitive inhibitor of L-Ala-Gly hydrolysis); Sus scrofa [Lenney 1990b]
- Hg2+; Mycolicibacterium phlei [Plancot 1972]
- iodoacetamide; Mycolicibacterium phlei [Plancot 1972]
- iodoacetate; Escherichia coli [Patterson 1976a]
- iodoacetate (not); Escherichia coli, Mus musculus [Patterson 1973]
- Iodosobenzoate; Escherichia coli, Mus musculus [Patterson 1973]
- L-alanine (poor competitive inhibitor of Ala-Gly hydrolysis); Mus musculus [Patterson 1976b]
- L-leucine (strong inhibition of prolinase activity against Pro-Gly regardless wether MnCl2 is present or not); Homo sapiens [Wang 2004]
- L-methionine (inhibition at 10 and 50 mM, in the presence of 0.1 mM MnCl2); Homo sapiens [Uramatsu 2007]
- L-Val (strong inhibition of prolinase activity against Pro-Gly regardless wether MnCl2 is present or not); Homo sapiens [Wang 2004]
- leucine; Sus scrofa [Lenney 1990b]
- Mg2+ (slight inhibition); Platyrrhini [Das 1972]
- Mn2+; Homo sapiens [Gruendig 1973]
- Mn2+ (0.1 mM, inhibits prolinase activity in normal erythrocytes against Pro-Ala, Pro-Val, Pro-Met, Pro-Asp); Homo sapiens [Wang 2004]
- Mn2+ (hydrolysis of the relative poor substrates, Pro-Gly and Gly-Gly is activated, whereas that of Ala-Gly is inhibited); Mus musculus [Hayman 1971]
- Mn2+ (slight inhibition); Platyrrhini [Das 1972]
- Mn2+ (when substrates are cleaved rapidly by dipeptidase, addition of Mn2+ inhibits the reaction. The more slowly a substrate is hydrolyzed in the absence of metals, the greater the activating effect); Escherichia coli [Patterson 1976a]
- N-(2-pyrrolcarbonyl)glycine (inhibits cleavage of Pro-Gly); Sus scrofa [Hanck 1970]
- N-acetyl-L-methionine (strong inhibition at 10 and 50 mM, in the presence of 0.1 mM MnCl2); Homo sapiens [Uramatsu 2007]
- Ni2+; Homo sapiens [Gruendig 1973]
- NVP LAF237 (i.e.vildagliptin, IC50: 14219 nM); Homo sapiens [Jiaang 2005]
- p-chloromercuribenzoate; Sus scrofa, Homo sapiens [Nordwig 1973, Gruendig 1973, Mayer 1973]
- p-hydroxymercuribenzoate; Sus scrofa, Homo sapiens, Platyrrhini, Lactobacillus helveticus [Lenney 1990b, Priestman 1985, Das 1972, Varmanen 1996]
- Pb2+; Mycolicibacterium phlei, Homo sapiens [Plancot 1972, Gruendig 1973]
- phenylmethylsulfonyl fluoride; Lactobacillus helveticus [Varmanen 1996]
- phloretin (inhibits at 1 mM); Rattus norvegicus [Gromova 2006]
- phloridzin; Rattus norvegicus [Gromova 2006]
- Zn2+; Lactobacillus helveticus [Shao 1997]
- Zn2+ (inhibits, but activation in phosphate buffer); Homo sapiens [Gruendig 1973]

IC50:
- 0.000014 mM for 4-(4-[bis(4-fluorophenyl)methyl]piperazin-1-yl)-1-(1,3-dihydro-2H-isoindol-2-yl)-1,4-dioxobutan-2-amine (IC50: 14 nM); Homo sapiens [Jiaang 2005]
- 0.000016 mM for (2S)-1-[(2S)-2-amino-4-(4-[bis(4-fluorophenyl)methyl]piperazin-1-yl)-4-oxobutanoyl]pyrrolidine-2-carbonitrile (IC50: 16 nM); Homo sapiens [Jiaang 2005]
- 0.000019 mM for (2S)-1-[(2S)-2-amino-4-(3,4-dihydroisoquinolin-2(1H)-yl)-4-oxobutanoyl]pyrrolidine-2-carbonitrile (IC50: 19 nM); Homo sapiens [Jiaang 2005]
- 0.000024 mM for (1S)-1-cyclohexyl-2-(1,3-dihydro-2H-isoindol-2-yl)-2-oxoethanamine (IC50: 24 nM); Homo sapiens [Jiaang 2005]
- 0.000027 mM for (2S)-2-amino-2-cyclohexyl-1-[(2R)-2-(iminomethyl)cyclopentyl]ethanone (IC50: 27 nM); Homo sapiens [Jiaang 2005]
- 0.000078 mM for (1S)-1-cyclohexyl-2-oxo-2-pyrrolidin-1-ylethanamine (IC50: 78 nM); Homo sapiens [Jiaang 2005]
- 0.00015 mM for 1-(1,3-dihydro-2H-isoindol-2-yl)-4-(6,7-dimethoxy-3,4-dihydroisoquinolin-2(1H)-yl)-1,4-dioxobutan-2-amine (IC50: 150 nM); Homo sapiens [Jiaang 2005]
- 0.000364 mM for (2S,3S)-3-methyl-1-oxo-1-(1,3-thiazolidin-3-yl)pentan-2-amine (IC50: 364 nM); Homo sapiens [Jiaang 2005]
- 0.000555 mM for 1-(1,3-dihydro-2H-isoindol-2-yl)-4-(3,4-dihydroisoquinolin-2(1H)-yl)-1,4-dioxobutan-2-amine (IC50: 555 nM); Homo sapiens [Jiaang 2005]
- 0.001448 mM for (1S)-1-cyclohexyl-2-oxo-2-piperidin-1-ylethanamine (IC50: 1448 nM); Homo sapiens [Jiaang 2005]
- 0.003016 mM for (1S)-1-cyclohexyl-2-(3,4-dihydroisoquinolin-2(1H)-yl)-2-oxoethanamine (IC50: 3016 nM); Homo sapiens [Jiaang 2005]
- 0.004574 mM for 6-([2-({2-[(2S)-2-cyanopyrrolidin-1-yl]-2-oxoethyl}amino)ethyl]amino)nicotinonitrile (IC50: 4574 nM); Homo sapiens [Jiaang 2005]
- 0.014219 mM for NVP LAF237 (i.e.vildagliptin, IC50: 14219 nM); Homo sapiens [Jiaang 2005]
- 1 mM for phloridzin; Rattus norvegicus [Gromova 2006]

References:
[Nordwig 1973] Nordwig, A.; Mayer, H. The cleavage of prolyl peptides by kidney peptidases. Detection of a new peptidase capable of removing N-terminal proline (1973), Hoppe-Seyler's Z. Physiol. Chem., 354, 380-383.
[Sarid 1962] Sarid, S.; Berger, A.; Katchalski, E. Proline iminopeptidase. II. Purification and comparison with iminodipeptidase (prolidase) (1962), J. Biol. Chem., 237, 2207-2212.
[Masuda 1994] Masuda, S.; Watanabe, H.; Morioka, M.; Fujita, Y.; Ageta, T.; Kodama, H. Characteristics of partially purified prolidase and prolinase from the human prostate (1994), Acta Med. Okayama, 48, 173-179.
[Patterson 1976a] Patterson, E.K. A dipeptidase from Escherichia coli B (1976), Methods Enzymol., 45, 377-386.
[Patterson 1976b] Patterson, E.K. A dipeptidase from Ehrlich Lettre mouse ascites tumor cells (1976), Methods Enzymol., 45, 386-393.
[Lenney 1990a] Lenney, J.F. Human cytosolic carnosinase: evidence of identity with prolinase, a non-specific dipeptidase (1990), Biol. Chem. Hoppe-Seyler, 371, 167-171.
[Lenney 1990b] Lenney, J.F. Separation and characterization of two carnosine-splitting cytosolic dipeptidases from hog kidney (carnosinase and non-specific dipeptidase) (1990), Biol. Chem. Hoppe-Seyler, 371, 433-440.
[Priestman 1985] Priestman, D.A.; Butterworth, J. Prolinase and non-specific dipeptidase of human kidney (1985), Biochem. J., 231, 689-694.
[Patterson 1973] Patterson, E.K.; Gatmaitan, J.S.; Hayman, S. Substrate specificity and pH dependence of dipeptidases purified from Escherichia coli B and from mouse ascites tumor cells (1973), Biochemistry, 12, 3701-3709.
[Hayman 1971] Hayman, S.; Patterson, E.K. Purification and properties of a mouse ascites tumor dipeptidase, a metalloenzyme (1971), J. Biol. Chem., 246, 660-669.
[Kunze 1986] Kunze, N.; Kleinkauf, H.; Bauer, K. Characterization of two carnosine-degrading enzymes from rat brain. Partial purification and characterization of a carnosinase and a beta-alanyl-arginine hydrolase (1986), Eur. J. Biochem., 160, 605-613.
[Plancot 1972] Plancot, M.T.; Han, K.K. Purification and characterization of an intracellular dipeptidase from Mycobacterium phlei (1972), Eur. J. Biochem., 28, 327-333.
[Roehm 1974] Roehm, K.H. Properties of a highly purified dipeptidase (EC 3.4.13.?) from brewers yeast (1974), Hoppe-Seyler's Z. Physiol. Chem., 355, 675-686.
[Myara 1987] Myara, I.; Brosset, M.; Lemonnier, A. Tissue distribution of prolidase and prolinase activity in man and rat (1987), Med. Sci. Res., 15, 965-966.
[Das 1973] Das, M.; Radhakrishnan, A.N. Glycyl-L-leucine hydrolase, a versatile master dipeptidase from monkey small intestine (1973), Biochem. J., 135, 609-615.
[Noren 1973] Noren, O.; Sjoestroem, H.; Josefsson, L. Studies on a soluble dipeptidase from pig intestinal mucosa. I. Purification and specificity (1973), Biochim. Biophys. Acta, 327, 446-456.
[Gruendig 1973] Gruendig, C.A.; Hanson, H. Partial purification and properties of glycyl-L-leucine hydrolase (EC 3.4.3.2) from human milk (1973), Hoppe-Seyler's Z. Physiol. Chem., 354, 487-500.
[Karim 1980] Karim, A.; Kelley, G.J.C.; Murphy, R.F.; Elmore, D.T.; Bridges, J.M. Development of a radiochemical assay for glycyl-leucine dipeptidase in human B- and T-lymphocytes (1980), Biochem. Soc. Trans., 8, 438-439.
[Das 1972] Das, M.; Radhakrishnan, A.N. Substrate specificity of a highly active dipeptidase purified from monkey small intestine (1972), Biochem. J., 128, 463-465.
[Hanck 1970] Hanck, A.; Schreiner, A. N-(3,5-dicarboxy-4methyl-2-pyrrolylcarbonyl)aminosaeuren als moegliche Substrate fur Prolinase (1970), Hoppe-Seyler's Z. Physiol. Chem., 351, 90-94.
[Mayer 1973] Mayer, H.; Nordwig, A. The cleavage of prolyl peptides by kidney peptidases. Purification of iminodipeptidase (prolinase) (1973), Hoppe-Seyler's Z. Physiol. Chem., 354, 371-379.
[Akrawi 1976] Akrawi, A.F.; Bailey, G.S. Purification and specificity of prolyl dipeptidase from bovine kidney (1976), Biochim. Biophys. Acta, 422, 170-178.
[Akrawi 1977] Akrawi, A.F.; Bailey, G.S. The separation of prolyl dipeptidase from other dipeptidases of bovine kidney (1977), Biochem. Soc. Trans., 5, 272-274.
[Mikasa 1985] Mikasa, H.; Sasaki, K. Simultaneous measurement of prolidase and prolinase acitvities in erythrocytes using an isotachophoretic analyser (1985), J. Chromatogr., 343, 179-185.
[Booth 1990] Booth, M.; Donnelly, W.J.; Fhaolain, I.N.; Jennings, P.V.; O'Cuinn, G. Proline-specific peptidases of Streptococcus cremoris AM2 (1990), J. Dairy Res., 57, 79-88.
[Gacko 1998] Gacko, M.; Palka, J.; Worowska, A.; Glowinski, S. Activity of prolidase and prolinase in the wall of aortic aneurysm (1998), Bull. Pol. Acad. Sci. Biol. Sci., 46, 103-106.
[Myara 1993] Myara, I.; Cosson, C.; Pourci, M.L.; Moatti, N.; Lemmonier, A. Effect of ethanol on prolidase I and prolinase activity in the human hepatoma cell line Hep G2 (1993), Clin. Chim. Acta, 219, 195-197.
[Varmanen 1996] Varmanen, P.; Steele, J.; Palva, A. Characterization of a prolinase gene and its product and an adjacent ABC transporter gene from Lactobacillus helveticus (1996), Microbiology, 142, 809-816.
[Shao 1997] Shao, W.; Yueksel, G.Ue.; Dudley, E.G.; Parkin, K.L.; Steele, J.L. Biochemical and molecular characterization of PepR, a dipeptidase, from Lactobacillus helveticus CNRZ32 (1997), Appl. Environ. Microbiol., 63, 3438-3443.
[Gelman 2003] Gelman, A.; Kuz'mina, V.; Drabkin, V.; Glatman, L. Temperature dependent characteristics of intestinal glycyl-L-leucine dipeptidase in boreal zone fish (2003), Comp. Biochem. Physiol. B, 136, 323-329.
[Chen 2004] Chen, Y.S.; Chien, C.H.; Goparaju, C.M.; Hsu, J.T.; Liang, P.H.; Chen, X. Purification and characterization of human prolyl dipeptidase DPP8 in Sf9 insect cells (2004), Protein Expr. Purif., 35, 142-146.
[Zhu 2005] Zhu, H.; Zhou, Z.M.; Lu, L.; Xu, M.; Wang, H.; Li, J.M.; Sha, J.H. Expression of a novel dipeptidyl peptidase 8 (DPP8) transcript variant, DPP8-v3, in human testis (2005), Asian J. Androl., 7, 245-255.
[Jiaang 2005] Jiaang, W.T.; Chen, Y.S.; Hsu, T.; Wu, S.H.; Chien, C.H.; Chang, C.N.; Chang, S.P.; Lee, S.J.; Chen, X. Novel isoindoline compounds for potent and selective inhibition of prolyl dipeptidase DPP8 (2005), Bioorg. Med. Chem. Lett., 15, 687-691.
[Wang 2004] Wang, W.; Liu, G.; Yamashita, K.; Manabe, M.; Kodama, H. Characteristics of prolinase against various iminodipeptides in erythrocyte lysates from a normal human and a patient with prolidase deficiency (2004), Clin. Chem. Lab. Med., 42, 1102-1108.
[Zhang 2006] Zhang, P.; Chan, D.W.; Zhu, Y.; Li, J.J.; Ng, I.O.; Wan, D.; Gu, J. Identification of carboxypeptidase of glutamate like-B as a candidate suppressor in cell growth and metastasis in human hepatocellular carcinoma (2006), Clin. Cancer Res., 12, 6617-6625.
[Uramatsu 2007] Uramatsu, M.; Liu, G.; Uramatsu, S.; Zhang, M.; Wang, W.; Nakayama, K.; Manabe, M.; Kodama, H. Different effects of sulfur amino acids on prolidase and prolinase activity in normal and prolidase-deficient human erythrocytes (2007), Clin. Chim. Acta, 375, 129-135.
[Lee 2006] Lee, H.J.; Chen, Y.S.; Chou, C.Y.; Chien, C.H.; Lin, C.H.; Chang, G.G.; Chen, X. Investigation of the dimer interface and substrate specificity of prolyl dipeptidase DPP8 (2006), J. Biol. Chem., 281, 38653-38662.
[Gromova 2006] Gromova, L.V. Effect of phloretin and phloridzin on properties of digestion and absorption in the rat small intestine (2006), J. Evol. Biochem. Physiol., 42, 454-460.
[Aoki 2012] Aoki, A.; Shibata, Y.; Okano, S.; Maruyama, F.; Amano, A.; Nakagawa, I.; Abiko, Y. Transition metal ions induce carnosinase activity in PepD-homologous protein from Porphyromonas gingivalis (2012), Microb. Pathog., 52, 17-24.
[Andreyeva 2019] Andreyeva, E.N.; Ogienko, A.A.; Dubatolova, T.D.; Oshchepkova, A.L.; Kozhevnikova, E.N.; Ivankin, A.V.; Pavlova, G.A.; Kopyl, S.A.; Pindyurin, A.V. A toolset to study functions of Cytosolic non-specific dipeptidase 2 (CNDP2) using Drosophila as a model organism (2019), BMC Genet., 20, 31 .
[Jansen 2015] Jansen, R.S.; Addie, R.; Merkx, R.; Fish, A.; Mahakena, S.; Bleijerveld, O.B.; Altelaar, M.; IJlst, L.; Wanders, R.J.; Borst, P.; van de Wetering, K. N-lactoyl-amino acids are ubiquitous metabolites that originate from CNDP2-mediated reverse proteolysis of lactate and amino acids (2015), Proc. Natl. Acad. Sci. USA, 112, 6601-6606 .